CAVIN1
Organism: Homo sapiens
Identifier: Q6NZI2
Protein name: Caveolae-associated protein 1

Regulation collected from pathway and interaction resources:
Signalling regulators without a cited paper, each acts on CAVIN1: AURKB [HPRD, PhosphoSite, iPTMnet, phosphoELM]
EGR1 (Early growth response protein 1) represses transcription of CAVIN1 [ExTRI, NTNU.Curated, PAZAR, DoRothEA confidence D; PMID 23091071, 20690147]
Phosphorylation at Ser300 by AURKB [HPRD, PhosphoSite, phosphoELM]
Binding partners, no direction known: CAV1 [BioGRID, HINT, IntAct; PMID 37651725, 19726876, 24013648]; CAV3 [HINT, IntAct; PMID 19726876, 33961781]; CAVIN1 [HINT, HuRI, IntAct; PMID 24013648, 32296183]; CAVIN3 [HINT, HuRI, IntAct; PMID 24013648, 33961781, 32296183]; DNTTIP2 [HuRI, IntAct; PMID 32296183]; FBXO28 [HINT, HuRI, IntAct; PMID 33961781, 32296183]; SPANXN2 [HINT, HuRI, IntAct; PMID 33961781, 32296183]; ZCCHC10 [HINT, HuRI, IntAct; PMID 33961781, 32296183]; ZNF148 [HPRD, Lit-BM-17; PMID 10727401]

Intercellular roles and location: intracellular, intracellular intercellular related, plasma membrane
NetPath pathways: Epidermal growth factor receptor (EGFR)